Cap1 (MGI:MGI:88262)
Organism: Mus musculus
Type: Gene Ontology causal activity model

Annotated activities:
- Cap1 acts causally upstream of or within ameboidal-type cell migration [mutant phenotype: PMID 15004221]
- Cap1 acts causally upstream of or within cell morphogenesis [genetic interaction: PMID 7691848]
- Cap1 acts causally upstream of or within actin cytoskeleton organization [mutant phenotype: PMID 15004221]
- Cap1 acts causally upstream of or within receptor-mediated endocytosis [mutant phenotype: PMID 15004221]
Other statements:
- Cap1 (located in cortical actin cytoskeleton) [direct assay: PMID 15004221]
- Cap1 (located in cytoplasm) [direct assay: PMID 7691848]